Reaction: (+)-alpha-tocopherol + a reduced flavin + O2 = an oxidized flavin + 13-hydroxy-alpha-tocopherol + H2O
Not balanced or not checked.

The same reaction in each source database:
- MetaCyc: alpha-tocopherol + a reduced [NADPH-hemoprotein reductase] + dioxygen => 13'-hydroxy-alpha-tocopherol + an oxidized [NADPH-hemoprotein reductase] + H2O

Names: leukotriene-B4 20-monooxygenase
EC numbers: 1.14.14.94 (leukotriene-B4 20-monooxygenase)
Source identifiers: MetaCyc RXN-11003
MetaNetX MNXR146284
